EC 4.2.1.18, methylglutaconyl-CoA hydratase (SABIO-RK enzyme)
Other names: methylglutaconyl coenzyme A hydratase; (S)-3-hydroxy-3-methylglutaryl-CoA hydro-lyase (trans-3-methylglutaconyl-CoA-forming); 3-methylglutaconyl CoA hydratase; methylglutaconase; (S)-3-hydroxy-3-methylglutaryl-CoA hydro-lyase
Class: Lyases > Carbon-oxygen lyases > Hydro-lyases

Reactions measured:
- 3-Hydroxy-3-methylglutaryl-CoA <-> H2O + trans-3-Methylglutaconyl-CoA